RPS23P8 (Homo sapiens): relations recorded in Comparative Toxicogenomics Database

RPS23P8 is affected by chloropicrin [PMID 26352163].